MNXR203173: reaction in the MetaNetX namespace

Reaction: 4-nitrotoluene (MNXM10227) + 2 reduced [2Fe-2S]-[ferredoxin] (MNXM1089882) + O2 (MNXM735438) = 2 oxidized [2Fe-2S]-[ferredoxin] (MNXM1089881) + 4-nitrobenzyl alcohol (MNXM8153) + H2O (WATER)
Not balanced or not checked.

The same reaction in each source database:
- Rhea 80359: 4-nitrotoluene + 2 reduced [2Fe-2S]-[ferredoxin] + O2 + 2 H(+) = 4-nitrobenzyl alcohol + 2 oxidized [2Fe-2S]-[ferredoxin] + H2O
